Compound: 3-Oxotetradecanoyl-CoA
KEGG compound C05261

Properties
* Formula: C35H60N7O18P3S
* Exact mass: 991.2928
* Mol weight: 991.88

Reactions
* Lauroyl-CoA + Acetyl-CoA <=> CoA + 3-Oxotetradecanoyl-CoA (R03858, EC 2.3.1.16)
* (S)-3-Hydroxytetradecanoyl-CoA + NAD+ <=> 3-Oxotetradecanoyl-CoA + NADH (R04739, EC 1.1.1.211, 1.1.1.35)

Pathways
* Fatty acid elongation (map00062)
* Fatty acid degradation (map00071)
* Metabolic pathways (map01100)
* Fatty acid metabolism (map01212)

Modules
* Fatty acid elongation in mitochondria (M00085)
* beta-Oxidation (M00087)

Classification
* Lipids > FA  Fatty acyls > FA07 Fatty esters > FA0705 Fatty acyl CoAs

Cross-references
* PubChem: 7648
* ChEBI: 28726
* LIPIDMAPS: LMFA07050256
* J-GLOBAL: J2.755.090H
